Pyroptosis in the regulation of bone metabolism
From mechanisms to therapeutics: a narrative review on pyroptosis and autophagy in osteoporosis. Qiong Zheng, et al. Ann Med. 2025 Dec 20;57(1). PMC12931337, F1

Mechanisms of pyroptosis in the regulation of bone metabolism. The diagram illustrates two major pyroptosis pathways: the canonical pathway initiated by NLRP3 inflammasome activation, and the non-canonical pathway triggered by intracellular LPS via caspase-4/5/11. NLRP3 inflammasome activation requires two signals: priming upregulates NLRP3 expression via TLR/NF-κB signaling, while triggering stimuli such as ATP or crystals induce inflammasome assembly via K+ efflux and mitochondrial ROS. Both pathways converge on GSDMD cleavage, leading to membrane pore formation, cytolysis, and release of IL-1β and IL-18. In the bone microenvironment, NLRP3-driven pyroptosis disrupts homeostasis by impairing osteoblast function, promoting RANKL-dependent osteoclastogenesis, and biasing mesenchymal stem cell differentiation toward adipogenesis. These effects collectively accelerate bone loss and osteoporotic progression

Candidate Homo sapiens genes, from OCR of the figure and alias matching: TNF, NLRP3, GSDMD
